# chitin disaccharide deacetylase
EC 3.5.1.105
Class: Hydrolases > Acting on carbon-nitrogen bonds, other than peptide bonds > In linear amides
Systematic name: N,N'-diacetylchitobiose acetylhydrolase
Also called: chitobiose amidohydolase; COD; chitin oligosaccharide deacetylase; chitin oligosaccharide amidohydolase; 2-(acetylamino)-4-O-[2-(acetylamino)-2-deoxy-beta-D-glucopyranosyl]-2-deoxy-D-glucopyranose acetylhydrolase

Reaction:
- N,N'-diacetylchitobiose + H2O = N-acetyl-beta-D-glucosaminyl-(1->4)-D-glucosamine + acetate

Reactions in KEGG:
- Chitobiose + H2O <=> N-Acetyl-beta-D-glucosaminyl-(1->4)-D-glucosamine + Acetate (R11889)

Substrates:
- N,N'-diacetylchitobiose; H2O

Products:
- N-acetyl-beta-D-glucosaminyl-(1->4)-D-glucosamine; acetate

Comment:
- Chitin oligosaccharide deacetylase is a key enzyme in the chitin catabolic cascade of chitinolytic Vibrio strains. Besides being a nutrient, the heterodisaccharide product 4-O-(N-acetyl-beta-D-glucosaminyl)-D-glucosamine is a unique inducer of chitinase production in Vibrio parahemolyticus [2]. In contrast to EC 3.5.1.41 (chitin deacetylase) this enzyme is specific for the chitin disaccharide [1,3]. It also deacetylates the chitin trisaccharide with lower efficiency [3]. No activity with higher polymers of GlcNAc [1,3].

Orthologs:
- chitin disaccharide deacetylase (deaA, K18454)
- chitin disaccharide deacetylase (chbG, K03478): E. coli chbG

History:
- EC 3.5.1.105 created 2010

References:
- Kadokura K et al. Purification and characterization of Vibrio parahaemolyticus extracellular chitinase and chitin oligosaccharide deacetylase involved in the production of heterodisaccharide from chitin. Appl Microbiol Biotechnol 75:357-65 (2007) PMID:17334758
- Hirano T et al. Heterodisaccharide 4-O-(N-acetyl-beta-D-glucosaminyl)-D-glucosamine is a specific inducer of chitinolytic enzyme production in Vibrios harboring chitin oligosaccharide deacetylase genes. Glycobiology 19:1046-53 (2009) PMID:19553519
- Ohishi K et al. Purification and properties of two deacetylases produced by Vibrio alginolyticus H-8. Biosci Biotechnol Biochem 61:1113-1117 (1997)
- Ohishi K et al. Cloning and sequencing of the deacetylase gene from Vibrio alginolyticus H-8. J Biosci Bioeng 90:561-3 (2000) PMID:16232910
